indoxacarb
organism not stated, Comparative Toxicogenomics Database, MeSH C401104

Indoxacarb affects the expression of:
- PLAUR, SERPINE1 (PMID 21788198)

Indoxacarb results in decreased expression of:
- CCL2 (PMID 21788198)
